bisphenol A (part 2 of 2)
Sus scrofa, Comparative Toxicogenomics Database, MeSH C006780

- bisphenol A results in increased cell population proliferation, in Granulosa Cells, Cells, Cultured (PMID 30972826)
- bisphenol A results in increased cell population proliferation, in Uterus, Nitrergic Neurons (PMID 32604714)
- bisphenol A results in increased cell population proliferation, in Endometrium, Nitrergic Neurons (PMID 32604714)
- bisphenol A results in increased cell population proliferation, in Myometrium, Nitrergic Neurons (PMID 32604714)
- [Melatonin co-treated with bisphenol A] results in decreased cell population proliferation, in Endometrium, Cells, Cultured (PMID 38848930)
- [[Melatonin co-treated with bisphenol A] results in decreased cell population proliferation] which results in decreased expression of MKI67 protein, in Endometrium, Cells, Cultured (PMID 38848930)
- [bisphenol A co-treated with [Betaine co-treated with Folic Acid co-treated with Choline co-treated with Vitamin B 12]] results in increased cell redox homeostasis, in Fetal Blood (PMID 29129240)
- [[bisphenol A co-treated with [Betaine co-treated with Folic Acid co-treated with Choline co-treated with Vitamin B 12]] results in increased cell redox homeostasis] which results in increased abundance of Antioxidants, in Fetal Blood (PMID 29129240)
- bisphenol A results in decreased cell redox homeostasis, in Blood (PMID 29129240)
- [bisphenol A results in decreased cell redox homeostasis] which results in decreased abundance of Antioxidants, in Blood (PMID 29129240)
- bisphenol A affects cellular amino acid homeostasis, in Trophoblasts, Cell Line (PMID 32710935)
- [bisphenol A affects cellular amino acid homeostasis] which results in decreased export of Aspartic Acid, in Trophoblasts, Cell Line (PMID 32710935)
- [bisphenol A affects cellular amino acid homeostasis] which results in decreased export of Ornithine, in Trophoblasts, Cell Line (PMID 32710935)
- [bisphenol A affects cellular amino acid homeostasis] which results in decreased export of Taurine, in Trophoblasts, Cell Line (PMID 32710935)
- [bisphenol A affects cellular amino acid homeostasis] which results in decreased export of Threonine, in Trophoblasts, Cell Line (PMID 32710935)
- [bisphenol A affects cellular amino acid homeostasis] which results in decreased export of Tryptophan, in Trophoblasts, Cell Line (PMID 32710935)
- bisphenol A results in decreased cellular metabolic process, in Colon, Epithelial Cells, Cell Line (PMID 37108405)
- Chitosan inhibits the reaction [bisphenol A results in decreased cellular metabolic process], in Colon, Epithelial Cells, Cell Line (PMID 37108405)
- Sodium Selenite inhibits the reaction [bisphenol A results in decreased cellular metabolic process], in Colon, Epithelial Cells, Cell Line (PMID 37108405)
- bisphenol A affects cholesterol metabolic process, in Serum (PMID 37999554)
- [bisphenol A affects cholesterol metabolic process] which results in decreased abundance of Cholesterol, in Serum (PMID 37999554)
- Cysteine inhibits the reaction [[bisphenol A affects cholesterol metabolic process] which results in decreased abundance of Cholesterol], in Serum (PMID 37999554)
- [4-(6-bromo-1,3-benzodioxol-5-yl)-3a,4,5,9b-3H-cyclopenta(c)quinoline co-treated with bisphenol A] results in increased collagen fibril organization, in Testis (PMID 31266599)
- bisphenol A results in increased detection of oxidative stress, in Serum (PMID 37999554)
- bisphenol A results in increased detection of oxidative stress, in Jejunum (PMID 37999554)
- bisphenol A results in increased detection of oxidative stress, in Colon, Epithelial Cells, Cell Line (PMID 37108405)
- [bisphenol A results in increased detection of oxidative stress] which results in decreased abundance of Glutathione, in Serum (PMID 37999554)
- [bisphenol A results in increased detection of oxidative stress] which results in decreased abundance of Glutathione, in Jejunum (PMID 37999554)
- [bisphenol A results in increased detection of oxidative stress] which results in increased abundance of Malondialdehyde, in Serum (PMID 37999554)
- [bisphenol A results in increased detection of oxidative stress] which results in increased abundance of Malondialdehyde, in Jejunum (PMID 37999554)
- [bisphenol A results in increased detection of oxidative stress] which results in increased abundance of Malondialdehyde, in Colon, Epithelial Cells, Cell Line (PMID 37108405)
- Cysteine inhibits the reaction [[bisphenol A results in increased detection of oxidative stress] which results in decreased abundance of Glutathione], in Serum (PMID 37999554)
- Cysteine inhibits the reaction [[bisphenol A results in increased detection of oxidative stress] which results in decreased abundance of Glutathione], in Jejunum (PMID 37999554)
- Cysteine inhibits the reaction [[bisphenol A results in increased detection of oxidative stress] which results in increased abundance of Malondialdehyde], in Serum (PMID 37999554)
- Cysteine inhibits the reaction [[bisphenol A results in increased detection of oxidative stress] which results in increased abundance of Malondialdehyde], in Jejunum (PMID 37999554)
- Sodium Selenite inhibits the reaction [[bisphenol A results in increased detection of oxidative stress] which results in increased abundance of Malondialdehyde], in Colon, Epithelial Cells, Cell Line (PMID 37108405)
- bisphenol A results in increased diamine oxidase activity, in Serum (PMID 37999554)
- Cysteine inhibits the reaction [bisphenol A results in increased diamine oxidase activity], in Serum (PMID 37999554)
- bisphenol A affects digestive system process, in Digestive System (PMID 37999554)
- [bisphenol A affects digestive system process] which results in decreased protein digestion, in Digestive System (PMID 37999554)
- Cysteine inhibits the reaction [[bisphenol A affects digestive system process] which results in decreased protein digestion], in Digestive System (PMID 37999554)
- bisphenol A results in decreased DNA methylation, in Embryo, Mammalian (PMID 28819136)
- bisphenol A results in decreased embryonic cleavage, in Embryo, Mammalian (PMID 38845341)
- bisphenol A affects enteric nervous system development, in Jejunum, Myenteric Plexus, Neurons (PMID 30838766)
- bisphenol A affects enteric nervous system development, in Jejunum, Submucous Plexus, Neurons (PMID 30838766)
- 4-(6-bromo-1,3-benzodioxol-5-yl)-3a,4,5,9b-3H-cyclopenta(c)quinoline inhibits the reaction [bisphenol A results in decreased estradiol secretion], in Testis (PMID 31266599)
- 4-(6-bromo-1,3-benzodioxol-5-yl)-3a,4,5,9b-3H-cyclopenta(c)quinoline inhibits the reaction [[bisphenol A results in decreased estradiol secretion] which results in decreased secretion of Estradiol], in Testis (PMID 31266599)
- bisphenol A inhibits the reaction [4-(6-bromo-1,3-benzodioxol-5-yl)-3a,4,5,9b-3H-cyclopenta(c)quinoline results in decreased estradiol secretion], in Testis (PMID 31266599)
- bisphenol A inhibits the reaction [[4-(6-bromo-1,3-benzodioxol-5-yl)-3a,4,5,9b-3H-cyclopenta(c)quinoline results in decreased estradiol secretion] which results in decreased secretion of Estradiol], in Testis (PMID 31266599)
- bisphenol A results in decreased estradiol secretion, in Testis (PMID 31266599)
- [bisphenol A results in decreased estradiol secretion] which results in decreased secretion of Estradiol, in Testis (PMID 31266599)
- bisphenol A results in increased estrogen biosynthetic process, in Granulosa Cells, Cells, Cultured (PMID 30972826)
- [bisphenol A results in increased estrogen biosynthetic process] which results in increased abundance of Estradiol, in Granulosa Cells, Cells, Cultured (PMID 30972826)
- bisphenol A affects galactose metabolic process, in Endometrium, Cells, Cultured, Organoids (PMID 38848930)
- [bisphenol A affects galactose metabolic process] which results in increased abundance of Galactose, in Endometrium, Cells, Cultured, Organoids (PMID 38848930)
- bisphenol A affects glucose metabolic process, in Serum (PMID 37999554)
- bisphenol A affects glucose metabolic process, in Endometrium, Cells, Cultured, Organoids (PMID 38848930)
- [bisphenol A affects glucose metabolic process] which results in decreased abundance of Glucose, in Serum (PMID 37999554)
- [bisphenol A affects glucose metabolic process] which results in increased abundance of Glucose, in Endometrium, Cells, Cultured, Organoids (PMID 38848930)
- [bisphenol A affects glucose metabolic process] which results in increased secretion of Glucose, in Endometrium, Cells, Cultured, Organoids, Extracellular Fluid (PMID 38848930)
- [bisphenol A co-treated with Melatonin] affects glucose metabolic process, in Endometrium, Cells, Cultured, Organoids (PMID 38848930)
- [[bisphenol A co-treated with Melatonin] affects glucose metabolic process] which results in increased abundance of Glucose, in Endometrium, Cells, Cultured, Organoids (PMID 38848930)
- Cysteine inhibits the reaction [[bisphenol A affects glucose metabolic process] which results in decreased abundance of Glucose], in Serum (PMID 37999554)
- [bisphenol A co-treated with [Betaine co-treated with Folic Acid co-treated with Choline co-treated with Vitamin B 12]] results in increased glutathione metabolic process, in Chorioallantoic Membrane (PMID 29129240)
- [[bisphenol A co-treated with [Betaine co-treated with Folic Acid co-treated with Choline co-treated with Vitamin B 12]] results in increased glutathione metabolic process] which results in increased abundance of Glutathione Disulfide, in Chorioallantoic Membrane (PMID 29129240)
- bisphenol A results in decreased glutathione peroxidase activity, in Colon, Epithelial Cells, Cell Line (PMID 37108405)
- Sodium Selenite inhibits the reaction [bisphenol A results in decreased glutathione peroxidase activity], in Colon, Epithelial Cells, Cell Line (PMID 37108405)
- bisphenol A results in increased inflammatory response, in Intestines (PMID 38154151)
- Glutamine inhibits the reaction [bisphenol A results in increased inflammatory response], in Intestines (PMID 38154151)
- bisphenol A results in increased innervation, in Liver, Sympathetic Nervous System (PMID 29888781)
- [Betaine co-treated with Choline co-treated with Vitamin B 12 co-treated with Folic Acid] inhibits the reaction [bisphenol A affects intestinal epithelial cell development], in Intestines, Jejunum (PMID 28445388)
- bisphenol A affects intestinal epithelial cell development, in Intestines, Jejunum (PMID 28445388)
- bisphenol A results in decreased lactase activity, in Jejunum (PMID 37999554)
- Cysteine inhibits the reaction [bisphenol A results in decreased lactase activity], in Jejunum (PMID 37999554)
- [Betaine co-treated with Choline co-treated with Folic Acid] inhibits the reaction [bisphenol A results in increased lactate biosynthetic process], in Superficial Back Muscles (PMID 29065941)
- bisphenol A results in increased lactate biosynthetic process, in Superficial Back Muscles (PMID 29065941)
- bisphenol A results in increased lactate dehydrogenase activity, in Serum (PMID 37999554)
- bisphenol A results in increased lactate dehydrogenase activity, in Superficial Back Muscles (PMID 29065941)
- Cysteine inhibits the reaction [bisphenol A results in increased lactate dehydrogenase activity], in Serum (PMID 37999554)
- bisphenol A affects lactate metabolic process, in Serum (PMID 37999554)
- [bisphenol A affects lactate metabolic process] which results in increased abundance of Lactic Acid, in Serum (PMID 37999554)
- Cysteine inhibits the reaction [[bisphenol A affects lactate metabolic process] which results in increased abundance of Lactic Acid], in Serum (PMID 37999554)
- bisphenol A results in increased L-aspartate:2-oxoglutarate aminotransferase activity, in Serum (PMID 37999554)
- [Betaine co-treated with Folic Acid co-treated with Choline co-treated with Vitamin B 12] inhibits the reaction [bisphenol A results in increased lipid oxidation], in Blood (PMID 29129240)
- [Betaine co-treated with Folic Acid co-treated with Choline co-treated with Vitamin B 12] inhibits the reaction [bisphenol A results in increased lipid oxidation], in Liver (PMID 29129240)
- [Betaine co-treated with Folic Acid co-treated with Choline co-treated with Vitamin B 12] inhibits the reaction [[bisphenol A results in increased lipid oxidation] which results in increased abundance of Malondialdehyde], in Blood (PMID 29129240)
- [Betaine co-treated with Folic Acid co-treated with Choline co-treated with Vitamin B 12] inhibits the reaction [[bisphenol A results in increased lipid oxidation] which results in increased abundance of Malondialdehyde], in Liver (PMID 29129240)
- bisphenol A results in increased lipid oxidation, in Liver (PMID 29129240)
- bisphenol A results in increased lipid oxidation, in Blood (PMID 29129240)
- bisphenol A results in increased lipid oxidation, in Chorioallantoic Membrane (PMID 29129240)
- [bisphenol A results in increased lipid oxidation] which results in increased abundance of Malondialdehyde, in Liver (PMID 29129240)
- [bisphenol A results in increased lipid oxidation] which results in increased abundance of Malondialdehyde, in Blood (PMID 29129240)
- [bisphenol A results in increased lipid oxidation] which results in increased abundance of Malondialdehyde, in Chorioallantoic Membrane (PMID 29129240)
- bisphenol A results in decreased maltose alpha-glucosidase activity, in Jejunum (PMID 37999554)
- Cysteine inhibits the reaction [bisphenol A results in decreased maltose alpha-glucosidase activity], in Jejunum (PMID 37999554)
- bisphenol A affects mitochondrion localization, in Oocytes, Mitochondria (PMID 38845341)
- ursodoxicoltaurine inhibits the reaction [bisphenol A affects mitochondrion localization], in Oocytes, Mitochondria (PMID 38845341)
- bisphenol A results in decreased mitotic cell cycle, embryonic, in Embryo, Mammalian (PMID 28819136)
- bisphenol A promotes the reaction [fisetin results in increased negative regulation of cell population proliferation], in Granulosa Cells, Cells, Cultured (PMID 29544186)
- bisphenol A results in increased negative regulation of cell population proliferation, in Granulosa Cells, Cells, Cultured (PMID 29544186)
- fisetin promotes the reaction [bisphenol A results in increased negative regulation of cell population proliferation], in Granulosa Cells, Cells, Cultured (PMID 29544186)
- bisphenol A results in increased negative regulation of feeding behavior (PMID 38154151)
- Glutamine inhibits the reaction [bisphenol A results in increased negative regulation of feeding behavior] (PMID 38154151)
- [bisphenol A co-treated with fisetin] results in increased negative regulation of progesterone biosynthetic process, in Granulosa Cells, Cells, Cultured (PMID 29544186)
- bisphenol A results in increased negative regulation of progesterone biosynthetic process, in Granulosa Cells, Cells, Cultured (PMID 29544186)
- bisphenol A results in increased negative regulation of progesterone biosynthetic process, in Granulosa Cells (PMID 34019995)
- fisetin promotes the reaction [bisphenol A results in increased negative regulation of progesterone biosynthetic process], in Granulosa Cells, Cells, Cultured (PMID 29544186)
- bisphenol A results in increased negative regulation of progesterone secretion, in Granulosa Cells (PMID 34019995)
- [Betaine co-treated with Folic Acid co-treated with Choline co-treated with Vitamin B 12] inhibits the reaction [bisphenol A results in increased negative regulation of superoxide dismutase activity], in Fetal Blood (PMID 29129240)
- bisphenol A results in increased negative regulation of superoxide dismutase activity, in Fetal Blood (PMID 29129240)
- bisphenol A affects nerve maturation, in Aorta, Nerve Fibers (PMID 35627499)
- bisphenol A results in increased neuron death, in Enteric Nervous System, Myenteric Plexus, Cholinergic Neurons (PMID 33419365)
- bisphenol A results in increased neuron death, in Enteric Nervous System, Submucous Plexus, Cholinergic Neurons (PMID 33419365)
- bisphenol A results in increased neuropeptide signaling pathway, in Liver, Sympathetic Nervous System (PMID 29888781)
- bisphenol A results in increased positive regulation of cellular extravasation, in Ileum, Intestinal Mucosa, Leukocytes (PMID 29558425)
- bisphenol A results in increased positive regulation of eosinophil chemotaxis, in Ileum, Intestinal Mucosa (PMID 29558425)
- bisphenol A results in increased positive regulation of estradiol secretion, in Ovarian Follicle, Cells, Cultured (PMID 28284726)
- bisphenol A inhibits the reaction [[Betaine co-treated with Folic Acid co-treated with Choline co-treated with Vitamin B 12] results in increased positive regulation of glutathione peroxidase activity], in Blood (PMID 29129240)
- [bisphenol A co-treated with [Betaine co-treated with Folic Acid co-treated with Choline co-treated with Vitamin B 12]] results in increased positive regulation of organ growth, in Placenta (PMID 29129240)
- bisphenol A results in increased positive regulation of superoxide dismutase activity, in Blood (PMID 29129240)
- bisphenol A results in decreased positive regulation of testosterone secretion, in Ovarian Follicle, Cells, Cultured (PMID 28284726)
- bisphenol A results in increased reactive oxygen species biosynthetic process, in Embryo, Mammalian (PMID 28819136)
- bisphenol A results in increased reactive oxygen species metabolic process, in Oocytes (PMID 38845341)
- [bisphenol A results in increased reactive oxygen species metabolic process] which results in increased abundance of Reactive Oxygen Species, in Oocytes, Intracellular Space (PMID 38845341)
- ursodoxicoltaurine inhibits the reaction [[bisphenol A results in increased reactive oxygen species metabolic process] which results in increased abundance of Reactive Oxygen Species], in Oocytes, Intracellular Space (PMID 38845341)
- bisphenol A results in increased regulation of neurotransmitter levels, in Endometrium, Sympathetic Fibers, Postganglionic (PMID 30562551)
- bisphenol A results in increased regulation of neurotransmitter levels, in Myometrium, Sympathetic Fibers, Postganglionic (PMID 30562551)
- [bisphenol A results in increased regulation of neurotransmitter levels] which results in increased expression of CALCA protein, in Endometrium, Sympathetic Fibers, Postganglionic (PMID 30562551)
- [bisphenol A results in increased regulation of neurotransmitter levels] which results in increased expression of CALCA protein, in Myometrium, Sympathetic Fibers, Postganglionic (PMID 30562551)
- [bisphenol A results in increased regulation of neurotransmitter levels] which results in increased expression of GAL protein, in Endometrium, Sympathetic Fibers, Postganglionic (PMID 30562551)
- [bisphenol A results in increased regulation of neurotransmitter levels] which results in increased expression of GAL protein, in Myometrium, Sympathetic Fibers, Postganglionic (PMID 30562551)
- [bisphenol A results in increased regulation of neurotransmitter levels] which results in increased expression of NOS1 protein, in Endometrium, Sympathetic Fibers, Postganglionic (PMID 30562551)
- [bisphenol A results in increased regulation of neurotransmitter levels] which results in increased expression of NOS1 protein, in Myometrium, Sympathetic Fibers, Postganglionic (PMID 30562551)
- [bisphenol A results in increased regulation of neurotransmitter levels] which results in increased expression of TAC1 protein modified form, in Endometrium, Sympathetic Fibers, Postganglionic (PMID 30562551)
- [bisphenol A results in increased regulation of neurotransmitter levels] which results in increased expression of TAC1 protein modified form, in Myometrium, Sympathetic Fibers, Postganglionic (PMID 30562551)
- [bisphenol A results in increased regulation of neurotransmitter levels] which results in increased expression of VIP protein, in Endometrium, Sympathetic Fibers, Postganglionic (PMID 30562551)
- [bisphenol A results in increased regulation of neurotransmitter levels] which results in increased expression of VIP protein, in Myometrium, Sympathetic Fibers, Postganglionic (PMID 30562551)
- bisphenol A results in increased release of cytochrome c from mitochondria, in Embryo, Mammalian, Blastocyst (PMID 28819136)
- bisphenol A affects short-chain fatty acid metabolic process, in Cecum (PMID 38154151)
- [bisphenol A affects short-chain fatty acid metabolic process] which results in decreased abundance of Acetates, in Cecum (PMID 38154151)
- [bisphenol A affects short-chain fatty acid metabolic process] which results in decreased abundance of Butyrates, in Cecum (PMID 38154151)
- [bisphenol A affects short-chain fatty acid metabolic process] which results in decreased abundance of Fatty Acids, Volatile, in Cecum (PMID 38154151)
- Glutamine inhibits the reaction [[bisphenol A affects short-chain fatty acid metabolic process] which results in decreased abundance of Acetates], in Cecum (PMID 38154151)
- Glutamine inhibits the reaction [[bisphenol A affects short-chain fatty acid metabolic process] which results in decreased abundance of Butyrates], in Cecum (PMID 38154151)
- Glutamine inhibits the reaction [[bisphenol A affects short-chain fatty acid metabolic process] which results in decreased abundance of Fatty Acids, Volatile], in Cecum (PMID 38154151)
- bisphenol A affects steroid biosynthetic process, in Ovarian Follicle, Granulosa Cells, Cells, Cultured (PMID 20172683)
- [Betaine co-treated with Choline co-treated with Vitamin B 12 co-treated with Folic Acid] inhibits the reaction [bisphenol A results in decreased sucrose alpha-glucosidase activity], in Intestines, Jejunum (PMID 28445388)
- bisphenol A results in decreased sucrose alpha-glucosidase activity, in Intestines, Jejunum (PMID 28445388)
- bisphenol A results in decreased sucrose alpha-glucosidase activity, in Jejunum (PMID 37999554)
- Cysteine inhibits the reaction [bisphenol A results in decreased sucrose alpha-glucosidase activity], in Jejunum (PMID 37999554)
- bisphenol A results in decreased superoxide dismutase activity, in Serum (PMID 37999554)
- bisphenol A results in decreased superoxide dismutase activity, in Jejunum (PMID 37999554)
- bisphenol A results in decreased superoxide dismutase activity, in Colon, Epithelial Cells, Cell Line (PMID 37108405)
- Cysteine inhibits the reaction [bisphenol A results in decreased superoxide dismutase activity], in Serum (PMID 37999554)
- Cysteine inhibits the reaction [bisphenol A results in decreased superoxide dismutase activity], in Jejunum (PMID 37999554)
- Sodium Selenite inhibits the reaction [bisphenol A results in decreased superoxide dismutase activity], in Colon, Epithelial Cells, Cell Line (PMID 37108405)
- bisphenol A results in increased sympathetic nervous system development, in Liver (PMID 29888781)
- bisphenol A results in increased sympathetic nervous system development, in Endometrium (PMID 30562551)
- bisphenol A results in increased sympathetic nervous system development, in Myometrium (PMID 30562551)
- [bisphenol A results in increased sympathetic nervous system development] which results in increased expression of DBH protein, in Endometrium (PMID 30562551)
- [bisphenol A results in increased sympathetic nervous system development] which results in increased expression of DBH protein, in Myometrium (PMID 30562551)
